# S+RPS27A
Organism: Homo sapiens
Identifier: complex of P59594_P62979

Regulation collected from pathway and interaction resources:
1. ADRM1+PSMA1+PSMA2+PSMA3+PSMA4+PSMA5+PSMA6+PSMA7+PSMB1+PSMB2+PSMB3+PSMB4+PSMB5+PSMB6+PSMB7+PSMC1+PSMC2+PSMC3+PSMC4+PSMC5+PSMC6+PSMD1+PSMD11+PSMD12+PSMD13+PSMD14+PSMD2+PSMD3+PSMD4+PSMD6+PSMD7+PSMD8+SEM1 complex inhibits S+RPS27A [SIGNOR; PMID 15571818]